A KEGG ortholog group

[Functional classification]
KEGG Orthology (KO) > Brite Hierarchies > Protein families: genetic information processing > Ubiquitin system
Ubiquitin system > Ubiquitin ligases (E3) > Multi subunit Ring-finger type E3 > Cul5 complex > Target recognizing subunit

This ortholog is ankyrin repeat and SOCS box protein 9.
KEGG ortholog K10331
Symbol: ASB9

[Genes in model organisms]
Homo sapiens (human): ASB9
Mus musculus (house mouse): Asb9
Rattus norvegicus (rat): Asb9

[References]
Kwon S et al. ASB9 interacts with ubiquitous mitochondrial creatine kinase and inhibits mitochondrial function. BMC Biol 8:23 (2010) doi:10.1186/1741-7007-8-23
